MNXR117135: salicylate 1,2-dioxygenase

Reaction: 2-oxohepta--3,5-dienedioate (MNXM14337) + H(+) (MNXM1) = salicylate (MNXM730078) + O2 (MNXM735438)
Mass and charge balanced.
Compounds:
- 2-oxohepta--3,5-dienedioate (MNXM14337; metacycM:CPD-12715), C7H4O5, charge -2, SMILES O=C([O-])/C=C\C=C\C(=O)C(=O)[O-]
- H(+) (MNXM1; mnx:PROTON), H, charge 1, SMILES [H+]
- salicylate (MNXM730078; chebi:30762), C7H5O3, charge -1, SMILES O=C([O-])C1=C(O)C=CC=C1
- O2 (MNXM735438; chebi:15379), O2, charge 0, SMILES O=O
EC numbers: 1.13.11; 1.13.11.-

The same reaction in each source database:
- MetaCyc RXN-11748: salicylate + dioxygen => H+ + 2-oxohepta--3,5-dienedioate
- ModelSEED rxn22096 (salicylate 1,2-dioxygenase; RXN-11748.c): O2 + SALC = H+ + 2-oxohepta--3,5-dienedioate
